RHEA:21340: lignostilbene alphabeta-dioxygenase

Enzyme classification: EC 1.13.11.43, lignostilbene alphabeta-dioxygenase
Equation: 1,2-bis(4-hydroxy-3-methoxyphenyl)ethylene + O2 = 2 vanillin
Left side:
- 1,2-bis(4-hydroxy-3-methoxyphenyl)ethylene [3,3'-dimethoxystilbene-4,4'-diol]: CHEBI:17501; formula C16H16O4, charge 0; SMILES COc1cc(C=Cc2ccc(O)c(OC)c2)ccc1O
- O2 [dioxygen]: CHEBI:15379; formula O2, charge 0; SMILES O=O
Right side:
- 2 x vanillin: CHEBI:18346; formula C8H8O3, charge 0; SMILES COc1cc(C=O)ccc1O
Reaction SMILES (left to right): [H]C(C1=CC(OC)=C(O)C=C1)=C([H])C1=CC(OC)=C(O)C=C1.O=O>>[H]C(=O)C1=CC(OC)=C(O)C=C1.[H]C(=O)C1=CC(OC)=C(O)C=C1
Status: approved, chemically balanced.
Gene Ontology function: GO:0050054 lignostilbene alpha beta-dioxygenase activity
Cross-references: MetaCyc LIGNOSTILBENE-ALPHA-BETA-DIOXYGENASE-RXN; KEGG R00043
Comment: Published in: "Purification and some properties of lignostilbene-alpha,beta-dioxygenase responsible for the c-alpha-c-beta cleavage of a diarylpropane type lignin model compound from Pseudomonas sp. TMY1009." Kamoda S., Habu N., Samejima M., Yoshimoto T. Agric. Biol. Chem. 53:2757-2761(1989)

Enzymes curated in Swiss-Prot (2 proteins, 1 organisms):
- Sphingomonas paucimobilis (Pseudomonas paucimobilis): lsdB, Lignostilbene-alpha,beta-dioxygenase isozyme III (Q52008; experimental; PMID:7763880, PMID:8534977); Lignostilbene-alpha,beta-dioxygenase isozyme I (Q53353; experimental; PMID:7763879, PMID:7763880)

Literature: PMID:7763880, PMID:7763879
